Partial pathway reconstruction of genes involved in lipids, nucleotides and vitamins metabolism
Sex-Specific Linkages Between Taxonomic and Functional Profiles of Tick Gut Microbiomes. Dasiel Obregón, et al. Front Cell Infect Microbiol. 2019;9:298. PMC6702836, Figure 6

Partial pathway reconstruction of genes involved in lipids, nucleotides and vitamins metabolism. Only metabolic enzymes with significant differences in relative abundance (q < 0.05) between male and female ticks and KEGG annotation were included in this analysis. Continuous lines represent reactions catalyzed by the enzymes with significant differences in relative abundance between male and female ticks. Dashed lines represent pathway reconstruction based in KEGG. DHAP, Dihydroxyacetone phosphate; ALDA, Fructose-bisphosphate aldolase; G3P, Glyceraldehyde 3-phosphate; F1,6-B, Fructose 1,6-bisphosphate; 8-A-7-oxo, 8-Amino-7-oxononanoate; PCC, Propionyl-CoA carboxylase; S-CoA, Succinyl-CoA, P-CoA, Propionyl-CoA; LacCer, lactosylceramide; SPH, Sphingomyelin; GlcCer, Glucosylceramide; α-KG, α-ketoglutarate; qBH2, quinoid dihydrobiopterin; PAH, phenylalanine-4-hydroxylase, 1,2-DG-3P, 1,2-Diacyl-sn-glycerol-3P; CDP-D, CDP-Diacylglycerol; 1,2-DaG, 1,2-Diacyl-3-(Glca1-2Glca1)-sn-glycerol; 1,2-DbG, 1,2-Diacyl-3-(Glcb1-6Glcb1)-sn-glycerol; 1,2-D6aG, 1,2-Diacyl-3-(sn-glycerol-1-P-6Glca1-2Glca1)-sn-glycerol; 1,2-D6bG, 1,2-Diacyl-3-(sn-glycerol-1-P-6Glcb1-6Glcb1)-sn-glycerol; Lipoteichoic acid-k, Lipoteichoic acid (kojibiose-containing); Lipoteichoic acid-g, Lipoteichoic acid (gentiobiose-containing); BCCP, biotin carboxyl carrier protein; ACC, Acetyl-CoA carboxylase complex; OAA, Oxaloacetate; PC, pyruvate carboxylase; BH4, Tetrahydrobiopterin; qBH2, quinonoid dihydrobiopterin.

Candidate Homo sapiens genes, from OCR of the figure and alias matching: DAP, PC, PAH, CP
